Relations of Homo sapiens MIR27B in Comparative Toxicogenomics Database, through Pathway Commons
This database curates links between chemicals and genes. Its gene-to-gene pairs are inferred by rule, often only because both genes are linked to the same chemical, so the cited papers may not show a direct effect.

MIR27B controls expression of FADD [PMID 30690568]; IGF1 [PMID 30690568]; NFE2L2 [PMID 33496827]; PCNA [PMID 30858031]; PPARG [PMID 30690568].
MIR27B has its expression controlled by IL6 [PMID 31515600]; MYC [PMID 30858031].
MIR27B is affected by 17beta-estradiol [PMID 22403704, 30328349]; Arsenic Trioxide [PMID 22072212]; CH-223191 [PMID 30779469]; DDT [PMID 22403704]; Licochalcone B [PMID 33647349]; PhIP [PMID 31515600]; Silver [PMID 26551752]; benzo[a]pyrene [PMID 22048643, 31515600]; bisphenol A [PMID 22403704, 30328349, 30690568]; bucladesine [PMID 30328349]; butanal [PMID 26079696]; chromium(6+) [PMID 30690063]; cisplatin [PMID 27392435, 27397436]; curcumin [PMID 29723631]; formaldehyde [PMID 21147603]; fumonisin B1 [PMID 24614526, 33496827]; hydrogen peroxide [PMID 26339600]; isoprene [PMID 31765140]; medroxyprogesterone acetate [PMID 30328349]; mono(2-ethylhexyl) phthalate [PMID 30858031]; paracetamol [PMID 19246379, 25359176, 27397436, 28545106]; progesterone [PMID 30328349]; sodium arsenite [PMID 24896083, 27054085, 34032870, 35314868].